PPT1 (palmitoyl-protein thioesterase 1)
Signalling relations curated in SPIKE. Organism: Homo sapiens.

- Interacts with: BAG6 (Y2H) [PMID 16169070]